N-Acetyl-L-aspartate (cpd00767) in ModelSEED biochemistry

formula C6H7NO5, charge -2, mass 173.0; SMILES CC(=O)N[C@@H](CC(=O)[O-])C(=O)[O-]; InChIKey OTCCIMWXFLJLIA-BYPYZUCNSA-L

Synonyms: (2S)-2-acetamidobutanedioate; (S)-2-(acetylamino)succinate; N-Acetyl-L-aspartic acid; N-acetyl-L-aspartic acid; N-acetyl-alpha-L-aspartate; acetyl-L-aspartic acid

KEGG C01042; MetaCyc CPD-420; ChEBI 16953; BiGG Nacasp

Formed in:
- Acetyl-CoA + L-Aspartate <=> CoA + H+ + N-Acetyl-L-aspartate (rxn00344, EC 2.3.1.17)
- H2O + NAAG <=> L-Glutamate + N-Acetyl-L-aspartate (rxn40429, EC 3.4.17.21)
- H2O [inside] + ATP [inside] + N-Acetyl-L-aspartate [inside] => ADP [inside] + Phosphate [inside] + H+ [inside] + N-Acetyl-L-aspartate [outside] (rxn56157)
Consumed in:
- H2O + N-Acetyl-L-aspartate <=> Acetate + L-Aspartate (rxn00345, EC 3.5.1.15)
- ATP + L-Glutamate + N-Acetyl-L-aspartate <=> ADP + Phosphate + H+ + NAAG (rxn40420, EC 6.3.2.41, 6.3.2.42)
- 2 ATP + 2 L-Glutamate + N-Acetyl-L-aspartate <=> 2 ADP + 2 Phosphate + 2 H+ + N-Acetylaspartylglutamylglutamate (rxn40421, EC 6.3.2.42)